ATAD3B: innate immunity interactions
Curated in InnateDB. Organism: Homo sapiens.

ATAD3B interacts with SMAD2 (physical association). tandem affinity purification, keratinocyte, keratinocyte cell line, PMID 18729074; affinity chromatography technology, PMID 18729074
Ubiquitination reaction involving ATAD3B and UBB (ubiquitination reaction). ubiquitinase assay, T cell, T-lymphocyte cell line, PMID 24816145